Disease: Tick-borne viral encephalitis
KEGG disease H00380
Category: Viral infectious disease

Tick-borne viral encephalitis is a group of diseases caused by arboviruses closely related to yellow fever, dengue, Japanese encephalitis, and West Nile viruses. It is the most important viral tick-borne disease in Europe and is also important in the Far East and in other parts of Asia.

[Pathogens]
* Powassan virus (Powassan encephalitis)
* Tick-borne encephalitis virus

[Drugs]
* Tick-borne encephalitis vaccine

[Classification]
* Human diseases in ICD-11 classification > 01 Certain infectious or parasitic diseases > Viral infections of the central nervous system > 1C8G  Tick-borne encephalitis
* Genome-based classification of infectious diseases > Viral infections > Infections caused by +ssRNA viruses
* Infectious diseases by law in Japan [br08406.html]
* Specified pathogens by law in Japan [br08416.html]

[Comment]
* Vector: Ixodes spp. (tick) and Culex spp. (mosquito)

[Cross-references]
* ICD-11: 1C8G
* MeSH: D004675

[References]
* Lindquist L and Vapalahti O. Tick-borne encephalitis. Lancet 371:1861-71 (2008) doi:10.1016/S0140-6736(08)60800-4
* Suss J. Tick-borne encephalitis 2010: epidemiology, risk areas, and virus strains in Europe and Asia-an overview. Ticks Tick Borne Dis 2:2-15 (2011) doi:10.1016/j.ttbdis.2010.10.007
* Mansfield KL et al. Tick-borne encephalitis virus - a review of an emerging zoonosis. J Gen Virol 90:1781-94 (2009) doi:10.1099/vir.0.011437-0
